# N,N'-Diacetylchitobiose 6'-phosphate
KEGG compound C21152

Properties:
  Formula: C16H29N2O14P
  Exact mass: 504.1356
  Mol weight: 504.38

Reactions:
  Protein N(pi)-phospho-L-histidine + Chitobiose <=> Protein histidine + N,N'-Diacetylchitobiose 6'-phosphate (R11170, EC 2.7.1.196)

Pathways:
  Phosphotransferase system (PTS) (map02060)

Cross-references:
  PubChem: 313369412
